Ankrah2021 - Genome scale metabolic model of Drosophila gut microbe Lactobacillus brevis (BioModels MODEL2002040005): Unassigned
Organism: Levilactobacillus brevis
39 reactions and 43 genes.

reaction | equation | compartment | EC | gene rule | PMID
METALA1c | H2O + L-methionyl-L-alanine <=> L-Alanine + L-Methionine | cytoplasm | 3.4.11.18, 3.4.11.1, 3.4.11.23 | LbDm2_1558 or LbDm2_0348 | -
HCO3E: HCO3 equilibration reaction | CO2 + H2O <=> H+ + Bicarbonate | cytoplasm | 4.2.1.1 | LbDm2_1835 | -
THIORDXi: Hydrogen peroxide reductase (thioredoxin) | Hydrogen peroxide + Reduced thioredoxin => 2 H2O + Oxidized thioredoxin | cytoplasm | 1.11.1.16 | (LbDm2_0710 or LbDm2_0994) and LbDm2_0672 | -
UDCPGT: Undecaprenol-phosphate galactosephosphotransferase | 2 H+ + Undecaprenyl phosphate + UDPgalactose => Undecaprenyl diphosphate galactose + UMP | cytoplasm | 2.7.8.6 | LbDm2_2674 | -
CPSS_LPL2 | 2 dTDP-6-deoxy-L-mannose + 4 H2O + UDP glucose + UDPgalactose <=> capsular polysaccharide linkage unit, LPL specific + 2 dTDP + 5 H+ + UDP + UMP | cytoplasm | - | (LbDm2_2677 and LbDm2_2676 and LbDm2_2675 and LbDm2_2674) or (LbDm2_0801 and LbDm2_0799 and LbDm2_0799 and LbDm2_2674 and LbDm2_2675 and LbDm2_2676 and LbDm2_2677) | -
LPGS_LPL | L-Lysine-tRNA (Lys) + 0.01 Phospatidylglycerol (LPL specific) => 0.01 1-lysyl-phosphatidyl glycerol (LPL specific) + tRNA(Lys) | cytoplasm | 2.3.2.3 | LbDm2_0487 | -
GLNTAL | ATP + L-Glutamine + L-Glutamyl-tRNA(Glu) + H2O <=> ADP + L-Glutaminyl-tRNA(Gln) + L-Glutamate + H+ + Phosphate | cytoplasm | - | LbDm2_0819 and LbDm2_0820 and LbDm2_0818 | -
ASPTA2: Aspartate transaminase | 4-Hydroxy-L-glutamate + 2-Oxoglutarate <=> D-4-Hydroxy-2-oxoglutarate + L-Glutamate | cytoplasm | 2.6.1.1 | LbDm2_0218 | -
ASPTA4: Aspartate transaminase | 2-Oxoglutarate + L-Cysteine + H+ <=> L-Glutamate + Mercaptopyruvate | cytoplasm | 2.6.1.1 | LbDm2_0218 | -
HYPOE: Hypothetical enyme | H2O + Pyridoxamine 5-phosphate => Phosphate + Pyridoxamine | cytoplasm | 3.1.3.74 | non-geneassociatedreaction | -
AMAA: N-acetylmuramoyl-L-alanine amidase | N-Acetyl-D-muramoyl-L-alanine + H2O => N-Acetyl-D-muramoate + L-Alanine | cytoplasm | 3.5.1.28 | LbDm2_0073 | -
GLTAL | 0.01 lipoteichoic acid (n=25, LPL specific) + 25 UDP glucose => 0.01 Lipoteichoic acid (n=25 with glucose residues, LPL specific) + 25 H+ + 25 UDP | cytoplasm | - | LbDm2_2606 or LbDm2_2607 or LbDm2_2606 or LbDm2_2606 or LbDm2_2607 or LbDm2_2672 | -
2HXICDH: L 2 hydroxyisocaproate dehydrogenase | 4-Methyl-2-oxopentanoate + H+ + NADH <=> L-2-hydroxyisocaproate + NAD+ | cytoplasm | - | LbDm2_2373 or LbDm2_2373 or LbDm2_2373 | -
3MOBDC: 3 Methyl 2 oxobutanoate decarboxylase | 3-Methyl-2-oxobutanoate + H+ => 2-methylpropanal + CO2 | cytoplasm | 4.1.1.72 | non-geneassociatedreaction | -
2MPALDH | 2-methylpropanal + H2O + NAD+ <=> 2-methylpropanoic acid + 2 H+ + NADH | cytoplasm | - | non-geneassociatedreaction | -
2MPDH | 2-methylpropanal + H+ + NADH <=> 2-methylpropanol + NAD+ | cytoplasm | - | non-geneassociatedreaction | -
3MOPDC: 3 Methyl 2 oxopentanoate decarboxylase | (S)-3-Methyl-2-oxopentanoate + H+ => 2-Methylbutanal + CO2 | cytoplasm | 4.1.1.72 | non-geneassociatedreaction | -
2MBALDH: 2 methylbutanal dehydrogenase acid forming | 2-Methylbutanal + H2O + NAD+ <=> 2-methyl butanoic acid + 2 H+ + NADH | cytoplasm | - | non-geneassociatedreaction | -
2MBDH | 2-Methylbutanal + H+ + NADH <=> 2-methylbutanol + NAD+ | cytoplasm | - | non-geneassociatedreaction | -
4MOPDC: 4 Methyl 2 oxopentanoate decarboxylase | 4-Methyl-2-oxopentanoate + H+ => 3-methylbutanal + CO2 | cytoplasm | 4.1.1.1 | non-geneassociatedreaction | -
3MBALDH | 3-methylbutanal + H2O + NAD+ <=> 3-methylbutanoic acid + 2 H+ + NADH | cytoplasm | - | non-geneassociatedreaction | -
3MBDH | 3-methylbutanal + H+ + NADH <=> 3-methylbutanol + NAD+ | cytoplasm | - | non-geneassociatedreaction | -
4MT2ODC | 4-Methylthio-2-oxobutanoate => CO2 + Methional | cytoplasm | - | non-geneassociatedreaction | -
ALOX: Oxidative decarboxylation of acetolacate chemical | (S)-2-Acetolactate + H+ + 0.5 O2 => CO2 + Diacetyl + H2O | cytoplasm | - | non-geneassociatedreaction | -
CGPT: CDP glycerol glycerophosphotransferase | CDP-glycerol + Undecaprenyl-diphospho-N-acetylglucosamine-N-acetylmannosamine => CMP + H+ + Undecaprenyl-diphospho-N-acetylglucosamine-N-acetylmannosamine-glycerolphosphate | cytoplasm | 2.7.8.12 | no_DmCS_equivalent | -
CRPT_25: CDP ribitol phosphoribitoltransferase 25 units with ribitol P | 25 CDPribitol + Undecaprenyl-diphospho-N-acetylglucosamine-N-acetylmannosamine-glycerolphosphate => 25 CMP + 25 H+ + undecaprenyl-teichoic acid with ribitol | cytoplasm | - | (LbDm2_0950 and LbDm2_0080 and LbDm2_0587) or (LbDm2_0079 and LbDm2_0080 and LbDm2_0587) | -
CMPDC | 4-Coumarate + H+ => 4-vinyl p-coumaric acid + CO2 | cytoplasm | - | LbDm2_1126 | -
EPPP | H2O + Polyphosphate => 2 H+ + Phosphate | cytoplasm | 3.6.1.11 | LbDm2_0595 or LbDm2_2298 or LbDm2_0597 | -
GRTAL | teichoic acid containing ribitol-P + 25 UDP glucose => ribitol teichoic acid (n=25) with glucose substitutions + 25 H+ + 25 UDP | cytoplasm | - | LbDm2_0186 or LbDm2_0186 or LbDm2_1229 | -
IMLDH | H+ + Imidazole pyruvate + NADH <=> imidazole lactate + NAD+ | cytoplasm | - | non-geneassociatedreaction | -
MGDS | GTP + H+ + Molybdenum cofactor => moldybdopterin guanine dinucleotide + H2O + Diphosphate | cytoplasm | - | no_DmCS_equivalent | -
NADN: NAD nucleosidase | H2O + NAD+ => ADPribose + H+ + Nicotinamide | cytoplasm | 3.2.2.5 | non-geneassociatedreaction | -
NAPRT: NAPRTase (rev) | H+ + Nicotinate + 5-Phospho-alpha-D-ribose 1-diphosphate => Nicotinate D-ribonucleotide + Diphosphate | cytoplasm | 2.4.2.11 | LbDm2_0440 or LbDm2_0440 | -
NOX2: NADH oxidase H2O forming | 2 H+ + 2 NADH + O2 => 2 H2O + 2 NAD+ | cytoplasm | - | LbDm2_0995 or LbDm2_0995 or LbDm2_1606 or LbDm2_0995 or LbDm2_0883 | -
NPR | Hydrogen peroxide + H+ + NADH => 2 H2O + NAD+ | cytoplasm | 1.11.1.1 | LbDm2_0883 or LbDm2_0267 | -
PHPYROX: Phenylpyruvate oxidation chemical | O2 + Phenylpyruvate => Benzaldehyde + H+ + Oxalate | cytoplasm | - | non-geneassociatedreaction | -
ATPM: ATP maintenance requirement | ATP + H2O => ADP + H+ + Phosphate | cytoplasm | 3.6.1.15, 3.6.1.3, 3.6.1.5 | - | -
MOADCST | MPT synthase small subunit MoaD + ATP + L-Cysteine + H2O => MPT synthase sulfurylated small subunit (MoaD-SH) + AMP + Diphosphate + L-Serine | cytoplasm | - | LbDm2_0671 and LbDm2_0670 and LbDm2_2578 and LbDm2_2579 | -
MPTS: Molybdopterin synthase | 2 MPT synthase sulfurylated small subunit (MoaD-SH) + Precursor Z in molybdenum cofactor biosynthesis + H2O => 2 MPT synthase small subunit MoaD + molybdopterin + 3 H+ | cytoplasm | - | no_DmCS_equivalent | -

Genes: LbDm2_1558, LbDm2_0348, LbDm2_1835, LbDm2_0710, LbDm2_0994, LbDm2_0672, LbDm2_2674, LbDm2_2677, LbDm2_2676, LbDm2_2675, LbDm2_0801, LbDm2_0799, LbDm2_0487, LbDm2_0819, LbDm2_0820, LbDm2_0818, non-geneassociatedreaction, LbDm2_0073, LbDm2_0218, LbDm2_2606, LbDm2_2607, LbDm2_2672, LbDm2_2373, no_DmCS_equivalent, LbDm2_1126, LbDm2_0950, LbDm2_0080, LbDm2_0587, LbDm2_0079, LbDm2_0595, LbDm2_2298, LbDm2_0597, LbDm2_0186, LbDm2_1229, LbDm2_0671, LbDm2_0670, LbDm2_2578, LbDm2_2579, LbDm2_0440, LbDm2_0995, LbDm2_1606, LbDm2_0883, LbDm2_0267